SEED subsystem: Pyridoxin (Vitamin B6) Biosynthesis

Vitamin B6 in its active form pyridoxal phosphate (PLP) is an essential coenzyme of many diverse enzymes. PLP has multiple roles as a versatile cofactor of enzymes that are mainly involved in the metabolism of amino acid compounds. Moreover, VB6 appears to play an important role against photosensitization in fungi. Most unicellular organisms and plants biosynthesize PLP by themselves.

Three metabolic pathways for pyridoxal 5'-phosphate are known (ref. 1, 2):
-the de novo pathway,
-the salvage pathway,
-and the Alternate (yeast/fungal type) pathway.

Most unicellular organisms and plants biosynthesize VB6 using one or two of these three biosynthetic pathways. However, animals such as insects and mammals do not possess any of the pathways and, thus, need to intake VB6 in their diet to survive.

======VARIANT CODES:================

1.0 - De novo pathway,
1.x - some genes are missed from the De novo pathway;
2.0 - de novo pathway and salvage pathway
2.x - de novo pathway with some genes missed and salvage pathway;
3.0 - Salvage pathway;
4.0 - the Alternate (yeast/fungal type) pathway;
5.0 - de novo pathway + salvage pathway + Alternate pathway;
5.x - de novo pathway with some genes missed, salvage pathway and Alternate pathway ( as in Deinococcus radiodurans R1);
6.0 - some genes of de novo pathway and Alternate pathway ( as in Listeria) ternate pathway ( as in Listeria)

Many studies of VB6 metabolism have been conducted in Escherichia coli and fungi such as Cercospora nicotianae, Neurospora crassa, Aspergillus nidulans, and Saccharomyces cerevisiae.
In the case of E. coli, both de novo and salvage pathways have been identified.
Database searches revealed (ref. 1, 2) that the key enzymes involved in ring closure of the aromatic pyridoxin ring (PdxA; PdxJ) are present mainly in genomes of bacteria constituting the gamma subdivision of proteobacteria. The distribution of DXS, a transketolase-like enzyme involved in vitamin B6 biosynthesis as well as in thiamine and isoprenoid biosynthesis and the distribution of vitamin B6 modifying enzymes (PdxH: oxidase; PdxK: kinase) was also analyzed. These enzymes are also present in the genomes of animals.

***************************!!!*******

Oxidation of D-erythrose-4-phosphate to 4-phosphoerythronate is the first step of branch 1 of the de novo pathwayand is catalyzed by the E4P dehydrogenase activities of the GapA and Epd (GapB) enzymes(that proofed in the work of Yang Y.- see Ref.5)

*********************************************

Recently, the alternate pathway of Pyridoxal 5'-phosphate (PLP) biosynthesis was discovered (ref.8, 9):

Two proteins, known as PdxS and PdxT, together form a PLP synthase in plants, fungi, archaea, and some eubacteria. PLP synthase is a heteromeric glutamine amidotransferase in which PdxT produces ammonia from glutamine and PdxS combines ammonia with five- and three-carbon phosphosugars to form PLP.
The pdxS- and pdxT-like genes are proximal or adjacent to one another in most organisms where the PdxS/PdxT pathway exists.
The overall catalytic conversion by PLP synthase is more complex than reactions catalyzed by other glutamine amidotransferases (Ref.9). In addition to ammonia transfer, the enzyme catalyzes condensation of two phosphosugars, closure of the pyridine ring, as well as isomerase reactions for its phosphosugar substrates. The complexity of the enzyme correlates well with the strong conservation of the PdxS sequence. Cross-talk between glutaminase and synthase active sites also appears more complex. Binding of one synthase substrate inhibits the glutaminase activity below basal levels, and full stimulation likely requires binding both phosphosugar substrates.

PdxT – Homologs are known as yaaE, pdx2, PDX2, SNO, and SNZB - Pyridoxine biosynthesis glutamine amidotransferase, glutaminase subunit (EC 2.4.2.-)

PdxS - Homologs are known as yaaD, pdx1, PDX1, SNZ, SOR1, PYROA, and HEVER - Pyridoxine biosynthesis glutamine amidotransferase, synthase subunit (EC 2.4.2.-)

==============================================================================

Missing gene PdxB alternative:

PdxB is missing in a large group of organisms ( Haemophilus, Xylella, Campylobacter).
Winkler suggests that SerA enzyme acts in a an alternate pathway of pyridoxine biosynthesis in pdxB mutants (Ref.6,7).

This pathway, which parallels the phosphorylated pathway of serine biosynthesis, is predicted on the homology between PdxB and SerA, the structural similarity between serine and 4-hydroxythreonine, and the possible involvement of SerC ( PdxF ) in pyridoxine biosynthesis.
serA-encoded 3-phosphoglycerate (3PG) dehydrogenase catalyzes the first step of the major phosphorylated pathway of L-serine (Ser) biosynthesis. The SerA enzyme is evolutionarily related to the pdxB gene product, 4-phosphoerythronate dehydrogenase, which catalyzes the second step in one branch of pyridoxal 5'-phosphate coenzyme biosynthesis. Both the Ser and pyridoxal 5'-phosphate biosynthetic pathways use the serC(pdxF)-encoded transaminase in their next steps.

===============================================================================

REFERENCES:

1.T. Tanaka, Y. Tateno, and T. Gojobori. Evolution of Vitamin B6 (Pyridoxine) Metabolism by Gain and Loss of Genes. Mol. Biol. Evol., February 1, 2005; 22(2): 243 - 250.

2. Mittenhuber, G. 2001. Phylogenetic analyses and comparative genomics of VB6 (pyridoxine) and pyridoxal phosphate biosynthesis pathways. J. Mol. Microbiol. Biotechnol. 3:1–20.

3. Hill RE, Himmeldirk K, Kennedy IA, Pauloski RM, Sayer BG, Wolf E, Spenser ID. The biogenetic anatomy of vitamin B6. A 13C NMR investigation of the biosynthesis of pyridoxol in Escherichia coli. J Biol Chem. 1996 Nov 29;271(48):30426-35.

4. Dong YX, Sueda S, Nikawa J, Kondo H. Characterization of the products of the genes SNO1 and SNZ1 involved in pyridoxine synthesis in Saccharomyces cerevisiae. Eur J Biochem. 2004 Feb;271(4):745-52.

5. Yang Y, Zhao G, Man TK, Winkler ME (1998). Involvement of the gapA- and epd (gapB)-encoded dehydrogenases in pyridoxal 5'-phosphate coenzyme biosynthesis in Escherichia coli K-12. J Bacteriol 1998;180(16);4294-9. PMID: 9696782

6. Schoenlein PV, Roa BB, Winkler ME. Divergent transcription of pdxB and homology between the pdxB and serA gene products in Escherichia coli K-12.J Bacteriol. 1989 Nov;171(11):6084-92.

7. Lam HM, Winkler ME. Metabolic relationships between pyridoxine (vitamin B6) and serine biosynthesis in Escherichia coli K-12.J Bacteriol. 1990 Nov;172(11):6518-28.

8. Raschle, T., Amrhein, N., Fitzpatrick, T. B. (2005). On the Two Components of Pyridoxal 5'-Phosphate Synthase from Bacillus subtilis. J. Biol. Chem. 280: 32291-32300

9. Zhu, J., Burgner, J. W., Harms, E., Belitsky, B. R., Smith, J. L. (2005). A New Arrangement of ({beta}/{alpha})8 Barrels in the Synthase Subunit of PLP Synthase. J. Biol. Chem. 280: 27914-27923

10. Sakai A, Kita M, Katsuragi T, Tani Y. serC is involved in vitamin B6 biosynthesis in Escherichia coli but not in Bacillus subtilis.J Biosci Bioeng. 2002;93(3):334-7.PMID: 16233211

11. Fitzpatrick TB, Amrhein N, Kappes B, Macheroux P, Tews I, Raschle T.
Two independent routes of de novo vitamin B6 biosynthesis: not that different after all.
Biochem J. 2007 Oct 1;407(1):1-13. Review.PMID: 17822383




ScenarioInput CompoundsOutput CompoundsPaint on MapStatus in 240292.3



Vitamin B6 metabolism (link to KEGG)Terpenoid backbone biosynthesis (link to KEGG)

Literature:
Two independent routes of de novo vitamin B6 biosynthesis: not that different after all. Fitzpatrick TB The Biochemical journal 2007 Oct 1, PMID 17822383
Involvement of the gapA- and epd (gapB)-encoded dehydrogenases in pyridoxal 5'-phosphate coenzyme biosynthesis in Escherichia coli K-12. Yang Y Journal of bacteriology 1998 Aug, PMID 9696782
serC is involved in vitamin B6 biosynthesis in Escherichia coli but not in Bacillus subtilis. Sakai A Journal of bioscience and bioengineering 2002, PMID 16233211